MIR6726 (Homo sapiens): relations recorded in Comparative Toxicogenomics Database

MIR6726 is affected by sodium arsenite [PMID 34032870].